4-Trimethylammoniobutanal (cpd00845) in ModelSEED biochemistry

formula C7H16NO, charge 1, mass 130.0; SMILES C[N+](C)(C)CCCC=O; InChIKey OITBLCDWXSXNCN-UHFFFAOYSA-N

Synonyms: 1-butanaminium, N,N,N-trimethyl-4-oxo-; 4-(trimethylamino)butanal; N,N,N-trimethyl-4-oxobutan-1-aminium; gamma-trimethylaminobutyraldehyde; trimethyl-(4-oxobutyl)ammonium; trimethylaminobutyraldehyde

KEGG C01149; MetaCyc 4-TRIMETHYLAMMONIOBUTANAL; ChEBI 18020; BiGG 4tmeabut

Consumed in:
- H2O + NAD + 4-Trimethylammoniobutanal => NADH + 2 H+ + gamma-butyrobetaine (rxn02350, EC 1.2.1.3, 1.2.1.47)
- Glycine + 4-Trimethylammoniobutanal <=> 3-Hydroxy-N6,N6,N6-trimethyl-L-lysine (rxn02351, EC 4.1.2.-)